# MC4R-MRAP2 complex

Organism: Homo sapiens
Source: CORUM
Cell line: CHO cells
Purification: coimmunoprecipitation
Reference: PMID 19329486

MRAP and MRAP2 can interact with all 5 melanocortin receptors (MCRs). This interaction results in MC2R surface expression and signaling. In contrast, MRAP and MRAP2 can reduce MC1R, MC3R, MC4R, and MC5R responsiveness to [Nle4,D-Phe7]alpha-melanocyte-stimulating hormone (NDP-MSH) (PMID: 19329486). The G protein-coupled receptor melanocortin-4 receptor (MC4R) and its associated protein melanocortin receptor-associated protein 2 (MRAP2) are essential for the regulation of food intake and body weight in humans. MC4R localizes and functions at the neuronal primary cilium, a microtubule-based organelle that senses and relays extracellular signals. The study demonstrates that MRAP2 is critical for the weight-regulating function of MC4R neurons and the ciliary localization of MC4R. The findings demonstrate that targeting of MC4R to neuronal primary cilia is essential for the control of long-term energy homeostasis and suggest that genetic disruption of MC4R ciliary localization may frequently underlie inherited forms of obesity (PMID: 36692018). Studies in fish and avian species showed that MC4R becomes an ACTH receptor after interaction with the melanocortin receptor accessory protein 2 (MRAP2). Human MC4R behaves in a similar way through its interaction with MRAP2. Both proteins are coexpressed in the same hypothalamic neurons, providing an anatomical substrate and molecular mechanism for the central therapeutic actions of ACTH in the treatment of infantile spasms (PMID: 30652132).

Subunits (2):
- MC4R (melanocortin 4 receptor): Melanocortin receptor 4
- MRAP2 (melanocortin 2 receptor accessory protein 2): Melanocortin-2 receptor accessory protein 2

Functions: G protein-coupled receptor signaling pathway; energy homeostasis; positive regulation of protein localization to cilium
Disease: Melanocortin 4 receptor (MC4R), a canonical melanocyte-stimulating hormone receptor, is the main responsible for monogenic obesity in humans (PMID: 30652132).
